ADAM17 (ADAM metallopeptidase domain 17)
Signalling relations curated in SPIKE. Organism: Homo sapiens.

- Upstream: MIR122 inhibits (-) ADAM17. Luciferase activity assay [Tsai 2009, PMID 19296470]
- Upstream: SP1 activates (+) ADAM17 by transcription regulation [Szalad 2009, PMID 19772640]
- Downstream: ADAM17 activates (+) APP by proteolytic processing [Asai 2003, PMID 12535668]
- Downstream: ADAM17 inhibits (-) PTPRF by proteolytic processing [Ruhe 2006, PMID 16478662]
- Interacts with: MXI1 (Y2H) [PMID 10527948]; ATP6V0A4 [PMID 9774383]; PDIA3 (IP) [PMID 17170699]; PTPN3 (Y2H) [PMID 12207026]; DLG1 [PMID 12668732]; MAD2L1 (Y2H) [PMID 10527948, 17145710]